DELEC1 (Homo sapiens): relations recorded in Comparative Toxicogenomics Database
Pathway Commons computed the links between genes from records about chemicals. Many just mean that two genes share a chemical or a treatment in the cited papers.

DELEC1 is affected by Aflatoxin B2 alpha [PMID 30157460]; CGP 52608 [PMID 28238834]; N(alpha)-methyl-L-tryptophan [PMID 31054353]; aflatoxin B1 [PMID 27153756]; benzo[a]pyrene [PMID 27901495, 30157460]; benzo[e]pyrene [PMID 30157460]; methapyrilene [PMID 30157460]; valproic acid [PMID 29154799].
DELEC1 is in a complex with RORA.